Pathway figure: Schematic presentation of IH-induced activation of D1R-cAMP-PKA signaling pathway facilitating GAD67 phosphorylation mediated GAD67 inhibition and GABA down regulation
Paper: POSTTRANSLATIONAL MODIFICATION OF GLUTAMIC ACID DECARBOXYLASE 67 BY INTERMITTENT HYPOXIA: Evidence for the involvement of dopamine D1 receptor signaling. Gayatri Raghuraman, et al. J Neurochem. ;115(6):1568-1578. PMC2997678, F7
Possible Homo sapiens genes, matched automatically to the figure's text: PRKACG, PRKAR2A, PRKAR2B, PRKAR1B, PRKAR1A, PRKACB, PRKACA

Caption: Schematic presentation of IH-induced activation of D1R-cAMP-PKA signaling pathway facilitating GAD67 phosphorylation mediated GAD67 inhibition and GABA down regulation. Key:▲– up-regulation; ▼– down-regulation; P-GAD67 – phospho-GAD67
